Organism: Homo sapiens

Regulation collected from pathway and interaction resources:
1. E2F4 (Transcription factor E2F4) regulates transcription of [this gene product] [HTRIdb; PMID 17531812]

Intercellular roles and location: intracellular, intracellular intercellular related, plasma membrane, transmembrane

Target: JPH4
Identifier: Q96JJ6
Protein name: Junctophilin-4